MNXR199969: toluene 4-monooxygenase

Reaction: NADH + H(+) + catechol + O2 = 1,2,3-trihydroxybenzene + NAD(+) + H2O
Mass and charge balanced.
EC numbers: 1.14.13.236 (toluene 4-monooxygenase)

The same reaction in each source database:
- MetaCyc RXN-23321: catechol + dioxygen + NADH + H+ => pyrogallol + H2O + NAD+
